Organism: Homo sapiens

Regulation collected from pathway and interaction resources:
- HSPA1A (Heat shock 70 kDa protein 1A) activates [this gene product] [SIGNOR; PMID 21929724]
- HSPA1B (Heat shock 70 kDa protein 1B) activates [this gene product] [SIGNOR; PMID 21929724]
- PRKCA (Protein kinase C alpha type) acts on [this gene product] [PhosphoSite, iPTMnet; PMID 12646569]
- Signalling regulators without a cited paper, each acts on [this gene product]: PRKACA [PhosphoSite, iPTMnet]
- AR (Androgen receptor) regulates transcription of [this gene product] [HTRIdb; PMID 20610535]
- FOXP3 (Forkhead box protein P3) regulates transcription of [this gene product] [HTRIdb; PMID 20554955]
- Phosphorylation at Ser189 by PRKACA [PhosphoSite]
- Phosphorylation at Thr193 by PRKCA [PhosphoSite]
- Binding partners, no direction known: CIMIP5 [HuRI, IntAct; PMID 25416956, 32296183]; GSTA2 [HINT, HuRI, IntAct; PMID 25910212, 33961781, 25416956, 31515488, 32296183]; [this gene product] [HINT, HPRD, HuRI, IntAct; PMID 10329152, 20085333, 9461507, 16189514, 25416956, 32296183]

Intercellular roles and location: intracellular

Target: GSTA4
Identifier: O15217
Protein name: Glutathione S-transferase A4